Phospholipase D1 (Phospholipase, Pld, UniProt Q9BP34)

Organism: not recorded
EC: 3.1.4.4

Regulation
Ras-related C3 botulinum toxin substrate 1 activates (+) Phospholipase D1